Source: MetaCyc pathway diagram

Processes:
1. APS + A(H2) <=> AMP + A + sulfite + 2 H+
   catalysed by: APS reductase (AprA, AprB); adenylylsulfate reductase (AprB, AprA); dissimilatory adenylyl-sulfate reductase (AprA, AprB, AprM); adenylylsulfate reductase; adenylylsulfate reductase (adenylylsulfate reductase α subunit, adenylylsulfate reductase β subunit, adenylylsulfate reductase α subunit); adenylylsulfate reductase (adenylylsulfate reductase α subunit, adenylylsulfate reductase β subunit)
2. APS + phosphate => sulfate + ADP + H+
   catalysed by: Apt; adenylylsulfate sulfohydrolase / adenylylsulfate:phosophate adenylyltransferase; adenylylsulfate:phosphate adenyltransferase

The pathway described above is: sulfite oxidation II

Identifier: PWY-5279
